# CSRNP1 (cysteine and serine rich nuclear protein 1)

Organism: Homo sapiens
Source: CollecTRI2
Regulator class: DNA-binding transcription factor
Content: signed links from curated resources and from text mining of abstracts (ExTRI2); counts in brackets are statements of an increase or a decrease

Activated targets (1):
- MMP1 (matrix metallopeptidase 1): ExTRI2 (2 up, 0 down); PMID 30440036

Targets with no sign in the literature, given a positive sign by the database's default rules (1):
- MMP13 (matrix metallopeptidase 13): ExTRI2; PMID 30440036
